DUMP biosynthesis in Nitratiruptor sp. (strain SB155-2)

Class: Pyrimidine metabolism

Sub-pathway: dUMP from dCTP (dUTP route)
Step 1 of 2: dCTP deaminase, gene dcd (NIS_1646), UniProt A6Q5J3, EC 3.5.4.13
  dCTP + H2O + H(+) = dUTP + NH4(+) [RHEA:22680]
  Evidence for the pathway: by sequence model
